Lisuride
Rattus norvegicus, Comparative Toxicogenomics Database, MeSH D008090

Lisuride analog results in decreased secretion of protein:
- Prl (PMID 6492995)

Lisuride results in decreased secretion of protein:
- Prl (PMID 6492995)

Interactions in context:
- Lisuride binds to and results in decreased activity of ADRA1A protein (PMID 16545797)
- Lisuride promotes the reaction [Phenylephrine binds to and results in increased activity of ADRA1A protein] (PMID 16545797)
